Reaction: (indol-3-yl)pyruvate:(indol-3-yl)pyruvate ligase (didemethylasterriquinone D-forming)
KEGG reaction R13526

Equation:
2 ATP + 2 Indolepyruvate <=> 2 AMP + 2 Diphosphate + Didemethylasterriquinone D

Compounds:
  ATP (C00002, C10H16N5O13P3)
  Diphosphate (C00013, H4P2O7)
  AMP (C00020, C10H14N5O7P)
  Indolepyruvate (C00331, C11H9NO3)
  Didemethylasterriquinone D (C23064, C22H14N2O4)

Enzymes:
  didemethylasterriquinone D synthase (EC 6.4.1.12)

Orthologs:
  didemethylasterriquinone D synthase (tdiA, K28345)
